The postulated biosynthetic pathway of 1–3 and 5–8
Diketopiperazine Derivatives from the Marine-Derived Actinomycete Streptomyces sp. FXJ7.328. Pei Wang, et al. Mar Drugs. 2013 Apr;11(4):1035-1049. PMC3705386, F4
